MNXR178614: RXNQT-4249.c

Reaction: 15-Hentriacontanol (MNXM116176) = hentriacontane (MNXM724797)
Not balanced or not checked.
Compounds:
- 15-Hentriacontanol (MNXM116176; hmdb:HMDB0029995), C31H64O, charge 0, SMILES CCCCCCCCCCCCCCCCC(O)CCCCCCCCCCCCCC
- hentriacontane (MNXM724797; chebi:5659), C31H64, charge 0, SMILES CCCCCCCCCCCCCCCCCCCCCCCCCCCCCCC

The same reaction in each source database:
- ModelSEED rxn28941 (RXNQT-4249.c): Hentriacontane = 15-hentriacontanol
